KLRK1: innate immunity interactions
Curated in InnateDB. Organism: Homo sapiens.

- Complex of 3 interactors (physical association). anti tag coimmunoprecipitation, PMID 20890284
- HCST interacts with KLRK1 (physical association). anti tag coimmunoprecipitation, PMID 20890284; affinity chromatography technology, PMID 10426994